YNL092W (SGD:S000005036)
GO-CAM causal activity model. Organism: Saccharomyces cerevisiae S288C.

Annotated activities:
- YNL092W has S-adenosylmethionine-dependent methyltransferase activity [PMID 24651469]
- YNL092W has no recorded biological process [GO_REF:0000015]
Other statements:
- YNL092W has no recorded location [GO_REF:0000015]